Pantr2 (MGI:MGI:1913870)
Organism: Mus musculus
Type: Gene Ontology causal activity model

Annotated activities:
- Pantr2 acts causally upstream of or within regulation of gene expression [PMID 26034286]
- Pantr2 acts causally upstream of or within multicellular organism growth [PMID 24381249]
- Pantr2 acts causally upstream of or within cerebellar cortex structural organization [PMID 24381249]
- Pantr2 acts causally upstream of or within homeostasis of number of cells within a tissue [PMID 24381249]
Other statements:
- Pantr2 (located in cytoplasm) [PMID 24381249]
- Pantr2 (located in nucleus) [PMID 24381249]